Pathway figure: Metabolic pathways that generate various lactate isotopomers and isotopologues in cells, traced with [3-13C]glucose
Paper: Quantification of lactate from various metabolic pathways and quantification issues of lactate isotopologues and isotopmers. Wei Zhang, et al. Sci Rep. 2017;7:8489. PMC5559627, F4

Caption: Metabolic pathways that generate various lactate isotopomers and isotopologues in cells, traced with [3-13C]glucose. In theory, when cells incubated with [3-13C]glucose, most glucose is converted to lactate directly through glycolysis, which results in equal amount of [1-13C]lactate that derived from glucose carbon 1, 2, 3 to lactate derived from glucose carbon 4, 5, 6. A fraction of glucose enters oxidative branch pentose phosphate pathway, cycles back to glycolysis through nonoxidative branch of pentose phosphate pathway, subsequently converts to lactate. Three major species, [1,2-13C2]lactate, [2-13C]lactate, and lactate, were generated from nonoxidative pentose phosphate pathway.
